Regulog: T-box(His) - Clostridiaceae
Species: Clostridiaceae
Database: RegPrecise 3
Biological process: Amino acid metabolism
Effector: His-tRNA
Regulator family: RF00230
Regulator type: RNA regulatory element
Genomes: Clostridium difficile 630 (3 genes); Clostridium sp. OhILAs (3 genes); Clostridium hiranonis DSM 13275 (3 genes)

Regulated gene orthologs, most conserved first:
- hisX (Histidine ABC transporter, histidine-binding protein (TC 3.A.1)): 3 of 3 genomes (CD1774, Clos_2594, CLOHIR_00267)
- hisY (Histidine ABC transporter, permease protein): 3 of 3 genomes (CD1775, Clos_2593, CLOHIR_00268)
- hisZ (Histidine ABC transporter, ATP-binding protein): 3 of 3 genomes (CD1776, Clos_2592, CLOHIR_00269)
